Reaction: gamma-L-glutamyl-(S)-methyl-L-cysteine + H(+) + ADP + phosphate = S-methyl-L-cysteine + ATP + L-glutamate
Mass and charge balanced.
Compounds:
- gamma-L-glutamyl-(S)-methyl-L-cysteine (MNXM125851; metacycM:CPD-17447), C9H15N2O5S, charge -1, SMILES CSC[C@H](NC(=O)CC[C@H]([NH3+])C(=O)[O-])C(=O)[O-]
- H(+) (MNXM1; mnx:PROTON), H, charge 1, SMILES [H+]
- ADP (MNXM40333; chebi:456216), C10H12N5O10P2, charge -3, SMILES NC1=NC=NC2=C1N=CN2[C@@H]1O[C@H](COP(=O)([O-])OP(=O)([O-])[O-])[C@@H](O)[C@H]1O
- phosphate (MNXM9; chebi:43474), HO4P, charge -2, SMILES [H]OP(=O)([O-])[O-]
- S-methyl-L-cysteine (MNXM1372308; chebi:133545), C4H9NO2S, charge 0, SMILES CSC[C@H]([NH3+])C(=O)[O-]
- ATP (MNXM3; chebi:30616), C10H12N5O13P3, charge -4, SMILES NC1=NC=NC2=C1N=CN2[C@@H]1O[C@H](COP(=O)([O-])OP(=O)([O-])OP(=O)([O-])[O-])[C@@H](O)[C@H]1O
- L-glutamate (MNXM741173; chebi:29985), C5H8NO4, charge -1, SMILES [NH3+][C@@H](CCC(=O)[O-])C(=O)[O-]

The same reaction in each source database:
- SABIO-RK: ATP + L-Glutamate + S-Methyl-L-cysteine = ADP + Phosphate + L-gamma-Glutamyl-S-methyl-L-cysteine

Names: glutamate--cysteine ligase
EC numbers: 6.3.2.2 (glutamate--cysteine ligase)
Source identifiers: SABIO-RK 7200
MetaNetX MNXR133274
